Curated chemical-gene interactions, Comparative Toxicogenomics Database
Organism: Rattus norvegicus

The compound results in decreased secretion of protein:
- Il1b, Il6, Tnf (PMID 30654793)

The compound results in decreased expression of protein:
- Nos2, Ptgs2 (PMID 30654793)

The compound affects the secretion of protein:
- Vegfa (PMID 30654793)

Interactions in context:
- [COL2A1 protein co-treated with Freund's Adjuvant] results in increased abundance of the compound (PMID 24709313)
- [geniposide co-treated with phellodendrine co-treated with magnoflorine co-treated with Chlorogenic Acid co-treated with crocin co-treated with Flavonoids co-treated with Berberine Alkaloids] inhibits the reaction [[COL2A1 protein co-treated with Freund's Adjuvant] results in increased abundance of the compound] (PMID 24709313)
- huang-lien-chieh-tu-tang inhibits the reaction [[COL2A1 protein co-treated with Freund's Adjuvant] results in increased abundance of the compound] (PMID 24709313)
- [2,2,5,7,8-pentamethyl-1-hydroxychroman results in decreased activity of XDH protein] which results in decreased abundance of the compound (PMID 21920950)

Effects on cell and tissue processes:
- [Genistein affects allantoin metabolic process] which results in decreased abundance of the compound, in Plasma (PMID 39954026)
- [ershiwuwei shanhu affects amide metabolic process] which results in increased abundance of the compound, in Kidney (PMID 34517062)
- [paclobutrazol affects urea metabolic process] which results in decreased abundance of the compound, in Urine (PMID 35298131)

Compound: Allantoin (MeSH D000481)
